Enzyme class EC 3.1.21.-: Hydrolases > Acting on ester bonds > Endodeoxyribonucleases producing 5'-phosphomonoesters

Members:

- EC 3.1.21.1: deoxyribonuclease I. Endonucleolytic cleavage to 5'-phosphodinucleotide and 5'-phosphooligonucleotide end-products
- EC 3.1.21.2: deoxyribonuclease IV. Endonucleolytic cleavage to 5'-phosphooligonucleotide end-products
- EC 3.1.21.3: type I site-specific deoxyribonuclease. Endonucleolytic cleavage of DNA to give random double-stranded fragments with terminal 5'-phosphates, ATP is simultaneously hydrolyzed
- EC 3.1.21.4: type II site-specific deoxyribonuclease. Endonucleolytic cleavage of DNA to give specific double-stranded fragments with terminal 5'-phosphates
- EC 3.1.21.5: type III site-specific deoxyribonuclease. Endonucleolytic cleavage of DNA to give specific double-stranded fragments with terminal 5'-phosphates
- EC 3.1.21.6: CC-preferring endodeoxyribonuclease. endonucleolytic cleavage to give 5'-phosphooligonucleotide end-products, with a preference for cleavage within the sequence CC
- EC 3.1.21.7: deoxyribonuclease V. Endonucleolytic cleavage at apurinic or apyrimidinic sites to products with a 5'-phosphate
- EC 3.1.21.8: T4 deoxyribonuclease II. Endonucleolytic nicking and cleavage of cytosine-containing double-stranded DNA
- EC 3.1.21.9: T4 deoxyribonuclease IV. Endonucleolytic cleavage of the 5' phosphodiester bond of deoxycytidine in single-stranded DNA
- EC 3.1.21.10: crossover junction endodeoxyribonuclease. Endonucleolytic cleavage at a junction such as a reciprocal single-stranded crossover between two homologous DNA duplexes (Holliday junction)
